Ortholog: L-aspartate oxidase
KEGG ortholog K00278
Symbol: nadB
EC: 1.4.3.16

Reactions catalysed
  L-Aspartate + H2O + Oxygen <=> Oxaloacetate + Ammonia + Hydrogen peroxide (R00357)
  L-Aspartate + Oxygen <=> Iminoaspartate + Hydrogen peroxide (R00481)

Pathways
  Alanine, aspartate and glutamate metabolism (map00250)
  Nicotinate and nicotinamide metabolism (map00760)
  Metabolic pathways (map01100)
  Biosynthesis of cofactors (map01240)

Modules
  NAD biosynthesis, aspartate => quinolinate => NAD (M00115)

Functional classification
  Enzymes > 1. Oxidoreductases > 1.4  Acting on the CH-NH2 group of donors > 1.4.3  With oxygen as acceptor > 1.4.3.16  L-aspartate oxidase

Genes in model organisms
  Arabidopsis thaliana (thale cress): AO
  Escherichia coli K-12 MG1655: nadB
  Bacillus subtilis subsp. subtilis 168: nadB
  Oryza sativa japonica (Japanese rice): 4328220
  Mycobacterium tuberculosis H37Rv: nadB
  Pseudomonas aeruginosa PAO1: nadB
  Synechocystis sp. PCC 6803: nadB

Cross-references
  COG: COG0029
  GO: 0008734

References
  Mattevi A et al. Structure of L-aspartate oxidase: implications for the succinate dehydrogenase/fumarate reductase oxidoreductase family. Structure 7:745-56 (1999) doi:10.1016/S0969-2126(99)80099-9
  Katoh A et al. Early steps in the biosynthesis of NAD in Arabidopsis start with aspartate and occur in the plastid. Plant Physiol 141:851-7 (2006) doi:10.1104/pp.106.081091
